OptFlux repository model iOG654: Pantothenate and CoA biosynthesis
Organism: Natronomonas pharaonis
7 reactions.
The model file names no subsystems; reactions are grouped by the subsystem or pathway that their identifiers have in BiGG, VMH, KEGG or MetaCyc, so a group may be only a fragment of its pathway.

- ATP + Pantothenate → ADP + D-4'-Phosphopantothenate + H+ in the intracellular. ATP:pantothenate 4'-phosphotransferase, no gene assigned.
- ATP + D-4'-Phosphopantothenate + L-Cysteine → ADP + Orthophosphate + (R)-4'-Phosphopantothenoyl-L-cysteine + H+ in the intracellular. (R)-4'-Phosphopantothenate:L-cysteine ligase, no gene assigned.
- (R)-4'-Phosphopantothenoyl-L-cysteine + H+ → Pantetheine 4'-phosphate + CO2 in the intracellular. N-[(R)-4'-Phosphopantothenoyl]-L-cysteine carboxy-lyase, no gene assigned.
- ATP + Pantetheine 4'-phosphate → Pyrophosphate + Dephospho-CoA in the intracellular. ATP:pantetheine-4'-phosphate adenylyltransferase, no gene assigned.
- ATP + Dephospho-CoA → ADP + CoA + H+ in the intracellular. ATP:dephospho-CoA 3'-phosphotransferase, no gene assigned.
- 5,10-Methylenetetrahydrofolate + 3-Methyl-2-oxobutanoic acid + H2O → Tetrahydrofolate + 2-Dehydropantoate in the intracellular. 5,10-Methylenetetrahydrofolate:3-methyl-2-oxobutanoate, no gene assigned.
- (R)-Pantoate + NADP+ ⇌ 2-Dehydropantoate + NADPH + H+ in the intracellular. (R)-Pantoate:NADP+ 2-oxidoreductase, no gene assigned.